Olfm2 (MGI:MGI:3045350)
Organism: Mus musculus
Type: Gene Ontology causal activity model

Annotated activities:
- Olfm2 acts causally upstream of or within visual perception [PMID 25218043]
- Olfm2 acts causally upstream of or within locomotory behavior [PMID 25218043]
- Olfm2 acts causally upstream of or within protein secretion [GO_REF:0000008]
- Olfm2 has protein binding; input Gria2 [PMID 25218043]
Other statements:
- Olfm2 (located in extracellular region) [GO_REF:0000008]
- Olfm2 (located in synaptic membrane) [PMID 25218043]
- Olfm2 (part of AMPA glutamate receptor complex) [PMID 22632720]